Physiological functions and mechanisms of the intestinal mucosal barrier
Important Role of Intestinal Microbiota in Chemotherapy-induced Diarrhea and Therapeutics. Wanrou Jiang, et al. J Cancer. 2025;16(2). PMC11685696, F1

Physiological functions and mechanisms of the intestinal mucosal barrier. The intestinal barrier encompasses physical barrier, chemical barrier, immune barrier, and microbial barrier. The physical barrier is constituted by the intestinal absorptive cells, Paneth cells, and goblet cells that constitute the intestinal mucosal epithelium and the intercellular connections, which physically hinder microbial components from entering the intestine. The chemical barrier is primarily composed of the mucus layer consisting of digestive fluids, various digestive enzymes, lysozyme, bile acids, and mucins, which is capable of decomposing large molecular substances and bacterial components. The immune barrier is composed of the mucosal-associated lymphoid tissue (MALT) and diffuse immune cells, among which include Peyer's patches, follicular dendritic cells, and intraepithelial lymphocytes in the mucosa. It can recognize antigens, phagocytize viruses and intestinal pathogens, present antigens to immune cells, and generate humoral immunity and cellular immunity. The microbial barrier comprises the microorganisms and microbial metabolites residing in the intestine, and the commensal bacteria modulate the colonization of pathogenic bacteria by inhibiting their growth, consuming nutrients, generating bacteriocins, and influencing cell signaling pathways
